Schematic representation of combined pathways for glycerol utilization in C
Metabolic engineering of Clostridium beijerinckii to improve glycerol metabolism and furfural tolerance. Chidozie Victor Agu, et al. Biotechnol Biofuels. 2019;12:50. PMC6408787, F1

Schematic representation of combined pathways for glycerol utilization in C. beijerinckii and C. pasteurianum. The pathway is abridged—additional steps between Acetoacetyl CoA and Butryl CoA are not included
